One subsystem of Escherichia coli str. B substr. BL21(DE3) (BioModels MODEL2408040002), a genome-scale metabolic model of Escherichia coli: 10 reactions and 16 genes.
The model assigns no subsystems; reactions are grouped by the KEGG pathway of their KEGG reaction, so a group may be only a fragment of its pathway.

1. Homoserine O-succinyltransferase, EC 2.3.1.46
   L-Homoserine + Succinyl-CoA -> CoA + O-Succinyl-L-homoserine  (cytosol)
   Genes: metA [ECD_03885]

2. Serine O-acetyltransferase, EC 2.3.1.30
   Acetyl-CoA + L-Serine <-> O-Acetyl-L-serine + CoA  (cytosol)
   Genes: cysE [ECD_03465]

3. Cysteine synthase, EC 2.5.1.47, 2.5.1.65
   O-Acetyl-L-serine + Hydrogen sulfide -> Acetate + L-Cysteine + H+  (cytosol)
   Genes: cysM [ECD_02321] or cysK [ECD_02314]

4. Taurine dioxygenase, EC 1.14.11.17
   2-Oxoglutarate + O2 + Taurine -> Aminoacetaldehyde + CO2 + H+ + Sulfite + Succinate  (cytosol)
   Genes: tauD [ECD_00318]

5. Sulfite reductase (NADPH2), EC 1.8.1.2
   5 H+ + 3 NADPH + Sulfite -> 3 H2O + Hydrogen sulfide + 3 NADP+  (cytosol)
   Genes: cysJ [ECD_02609] and cysI [ECD_02608]

6. Cyanide sulfurtransferase, EC 2.8.1.1
   Hydrogen cyanide + Thiosulfate -> H+ + Sulfite + Thiocyanate  (cytosol)
   Genes: ygaP [ECD_02524] or glpE [ECD_03276] or sseA [ECD_02413]

7. Adenylyl-sulfate kinase, EC 2.7.1.25
   Adenosine 5'-phosphosulfate + ATP -> ADP + H+ + 3'-Phosphoadenylyl sulfate  (cytosol)
   Genes: cysC [ECD_02600]

8. Phosphoadenylyl-sulfate reductase (thioredoxin), EC 1.8.4.8
   3'-Phosphoadenylyl sulfate + Reduced thioredoxin -> 2 H+ + Adenosine 3',5'-bisphosphate + Sulfite + Oxidized thioredoxin  (cytosol)
   Genes: (trxC [ECD_02476] and cysH [ECD_02607]) or (trxA [ECD_03659] and cysH [ECD_02607])

9. Cyanide sulfurtransferase (periplasmic), EC 2.8.1.1
   Hydrogen cyanide + Thiosulfate -> H+ + Sulfite + Thiocyanate  (periplasm)
   Genes: pspE [ECD_01285]

10. FMNH2-dependent monooxygenase (methanesulfonate), EC 1.14.14.34, 1.14.14.5
   Reduced FMN + Methanesulfonate + O2 -> Formaldehyde + FMN + H2O + H+ + Sulfite  (cytosol)
   Genes: ssuD [ECD_00939]

Genes: metA, cysE, cysM, cysK, trxC, cysH, trxA, cysJ, cysI, tauD, ygaP, glpE, sseA, cysC, pspE, ssuD

Subsystem: Sulfur metabolism